One subsystem of Curated model of A. baumannii AYE (BioModels MODEL2406250007), a genome-scale metabolic model of Acinetobacter baumannii AYE: 7 reactions and 8 genes.

1. Se-Adenosylselenohomocysteine hydrolase, EC 3.3.1.1
   H2O + Se-Adenosylselenohomocysteine => Adenosine + Selenohomocysteine  (cytosol)

2. Se-Adenosylselenohomocysteine hydrolase, EC 3.3.1.1
   H2O + Se-Adenosylselenohomocysteine <=> Adenosine + H+ + Selenohomocysteine  (cytosol)
   Genes: ABAYE_RS06155

3. Selenocystathionine L-homocysteine-lyase (deaminating), cytosol, EC 4.4.1.8
   H2O + Selenocystathionine => H+ + Ammonium + Pyruvate + Selenohomocysteine  (cytosol)
   Genes: ABAYE_RS02540

4. Selenate adenylyltransferase, EC 2.7.7.4
   ATP + H+ + Selenate <=> Adenylylselenate + Diphosphate  (cytosol)
   Genes: ABAYE_RS13930 and ABAYE_RS13935

5. Selenomethionine adenosyltransferase, EC 2.5.1.6
   ATP + H2O + Selenomethionine => Phosphate + Diphosphate + Se-Adenosylselenomethionine  (cytosol)
   Genes: ABAYE_RS10800

6. O3-Acetyl-L-serine acetate-lyase (adding hydrogen sulfide), cytosol, EC 2.5.1.47
   O-Acetyl-L-serine + Selenide => Acetate + 2 H+ + Selenocysteine  (cytosol)
   Genes: ABAYE_RS15880 or ABAYE_RS18340

7. Selenocysteine lyase (nadph)
   NADPH + Selenocysteine <=> L-Alanine + NADP+ + Selenide  (cytosol)
   Genes: ABAYE_RS11400

Genes: ABAYE_RS02540, ABAYE_RS13930, ABAYE_RS13935, ABAYE_RS10800, ABAYE_RS15880, ABAYE_RS18340, ABAYE_RS06155, ABAYE_RS11400

Subsystem: Selenoamino acid metabolism